OptFlux repository model iCyc792: Polyprenyl Metabolism
Organism: an organism that the file does not name
1 reaction and 1 gene.
The model file names no subsystems; reactions are grouped by the subsystem or pathway that their identifiers have in BiGG, VMH, KEGG or MetaCyc, so a group may be only a fragment of its pathway.

1. 2C-methyl-D-erythritol 2,4 cyclodiphosphate dehydratase
   NADH + 2-C-methyl-D-erythritol2-4-cyclodiphosphate => H2O + NAD + 1-Hydroxy-2-methyl-2-butenyl 4-diphosphate  (cytosol)
   Genes: PCC7424_5324